# PAN2-PAN3-PABPC1 complex

Organism: Homo sapiens
Source: CORUM
Cell line: COS-7 cells
Purification: anti tag coimmunoprecipitation
Reference: PMID 14583602

The PAN complex is a poly(A)-specific exoribonuclease that is stimulated by PABPC1 in the cytoplasm.

Subunits (3):
- PABPC1 (poly(A) binding protein cytoplasmic 1): Polyadenylate-binding protein 1
- PAN2 (poly(A) specific ribonuclease subunit PAN2): PAN2-PAN3 deadenylation complex catalytic subunit PAN2
- PAN3 (poly(A) specific ribonuclease subunit PAN3): PAN2-PAN3 deadenylation complex subunit PAN3

Functions: poly(A)-specific ribonuclease activity; cytoplasm
